PGP (Homo sapiens): relations recorded in Comparative Toxicogenomics Database
This database curates links between chemicals and genes. Its gene-to-gene pairs are inferred by rule, often only because both genes are linked to the same chemical, so the cited papers may not show a direct effect.

PGP has its expression controlled by PIK3CA [PMID 20453058].
PGP has its state changed by OGA.
PGP is affected by 4,4'-sulfonyldiphenol [PMID 34186270]; Arsenic [PMID 25304211]; Copper [PMID 20971185]; N(alpha)-methyl-L-tryptophan [PMID 31054353]; Resveratrol [PMID 23557933, 26667767]; Vincristine [PMID 23649840]; acrylamide [PMID 32763439]; bisphenol A [PMID 37567409]; cisplatin [PMID 27392435]; copper(II) sulfate [PMID 19549813]; dioxygen [PMID 26516004]; doxorubicin [PMID 29803840]; enzyme inhibitor [PMID 23301498]; ethyl methanesulfonate [PMID 23649840]; formaldehyde [PMID 23649840]; ivermectin [PMID 32959892]; lipopolysaccharide [PMID 26667767]; methyl methanesulfonate [PMID 23649840]; sodium arsenite [PMID 34032870]; sunitinib [PMID 31533062]; valproic acid [PMID 23179753, 25979313].